MNXR195692: pinosylvin synthase

Reaction: 3 malonyl-CoA + cinnamoyl-CoA = pinosylvin + 4 CO2 + H(+) + 4 CoA
Mass and charge balanced.
EC numbers: 2.3.1.146 (pinosylvin synthase)

The same reaction in each source database:
- SABIO-RK 2432: 3 Malonyl-CoA + Cinnamoyl-CoA = 4 Coenzyme A + 4 CO2 + Pinosylvin
